Organism: Homo sapiens

Regulation collected from pathway and interaction resources:
1. AVP (Vasopressin-neurophysin 2-copeptin) inhibits [this gene product] [REACH, Sparser, Wang; PMID 18287043, 18431594, 19144687, 19570884, 22778181, 24598363, 27892464, 29650969, 30901874, 34177810, 9950956]
2. CCNA2+CDK18 complex inhibits [this gene product] [SIGNOR; PMID 32164329]
3. CDK18 (Cyclin-dependent kinase 18) inhibits [this gene product] [SIGNOR, Sparser, iPTMnet; PMID 32164329]
4. Signalling regulators without a cited paper, each activates [this gene product]: ANXA2 [Wang]; PRKACA [HPRD, KEGG, PhosphoSite, Reactome, iPTMnet, phosphoELM]; PRKACA+PRKACB+PRKACG [KEGG-MEDICUS]
5. Signalling regulators without a cited paper, each acts on [this gene product]: PRKCA, ROCK1 [PhosphoSite]; PRKX, PRKY [HPRD, PhosphoSite, phosphoELM]
6. CREB1 (Cyclic AMP-responsive element-binding protein 1) induces transcription of [this gene product] [ExTRI, KEGG, NTNU.Curated, RegNetwork, TRED, DoRothEA confidence A; PMID 21773745]
7. GATA2 (Endothelial transcription factor GATA-2) induces transcription of [this gene product] [ExTRI, NTNU.Curated; PMID 24636993]
8. Small molecules without a cited paper, each acts on [this gene product]: 6918011 [CancerDrugsDB]
9. Phosphorylation at Ser256 by PRKACA [HPRD, PhosphoSite, Reactome, phosphoELM]; CSNK1A1 [PhosphoSite]; PRKCA [PhosphoSite]; PRKX [HPRD, PhosphoSite, phosphoELM]; PRKY [HPRD, PhosphoSite, phosphoELM]
10. Phosphorylation at Ser261 by CCNA2 [SIGNOR, Sparser; PMID 32164329]; CDK18 [SIGNOR, Sparser; PMID 32164329]
11. Phosphorylation at Thr269 by ROCK1 [PhosphoSite]
12. Binding partners, no direction known: [this gene product] [HINT, HPRD; PMID 11076974, 12051765, 24733887, 31316815, 37674034]; CREB3 [KEGG]; ERG28 [HINT, HuRI; PMID 28931009]

Intercellular roles and location: cell surface, extracellular, intracellular, ion channel, peripheral, plasma membrane, receptor, transmembrane, transporter

Target: AQP2
Identifier: P41181
Protein name: Aquaporin-2